Organism: Homo sapiens

Regulation collected from pathway and interaction resources:
- Signalling regulators without a cited paper, each activates [this gene product]: NEK4 [Wang]
- E2F4 (Transcription factor E2F4) regulates transcription of [this gene product] [HTRIdb; PMID 17531812]

Intercellular roles and location: intracellular

Target: ZNF597
Identifier: Q96LX8
Protein name: Zinc finger protein 597